Reaction: a reduced iron-sulfur protein (MNXM5752) + Ox-Ubiquinone-8-Oxidoreductases (MNXM588566) = iron-sulfur protein (MNXM57767) + Red-Ubiquinol-8-Oxidoreductases (MNXM681082)
Not balanced or not checked.
Compounds:
- a reduced iron-sulfur protein (MNXM5752; metacycM:FeS-Proteins-Reduced)
- Ox-Ubiquinone-8-Oxidoreductases (MNXM588566; seedM:cpd27736)
- iron-sulfur protein (MNXM57767; chebi:35135)
- Red-Ubiquinol-8-Oxidoreductases (MNXM681082; seedM:cpd28061)

The same reaction in each source database:
- ModelSEED: FeS-Proteins-Reduced + Ox-Ubiquinone-8-Oxidoreductases = FeS-Proteins + Red-Ubiquinol-8-Oxidoreductases

Names: FES-OX-RXN.c

Source identifiers: ModelSEED rxn27854
MetaNetX MNXR178148
